Carotenoid biosynthesis
Genome–Scale Metabolic Networks Shed Light on the Carotenoid Biosynthesis Pathway in the Brown Algae Saccharina japonica and Cladosiphon okamuranus. Delphine Nègre, et al. Antioxidants (Basel). 2019 Nov;8(11):564. PMC6912245, F3

Carotenoid biosynthesis. The mechanisms of carotenoid synthesis seem to be common to all algae and terrestrial plants. The first connection point is made from lycopene. The synthesis of δ–carotene and its derivatives is absent in red microalgae and brown algae (grey insert), while the synthesis of β–carotene is also common to all organisms. The second point of divergence appears during the first xanthophyll cycle (black circle) partially found in red algae. In terrestrial plants, violaxanthin is transformed into neoxanthin, the starting point for the synthesis of abscisic acid (ABA), among other metabolites. Nevertheless, if this step exists in various algal groups, it seems to be carried out by different enzymes. Finally, stramenopiles have a second xanthophyll cycle (black square), for which one of the supposed precursors is also neoxanthin and whose enzymes remain to be determined (brown insert). Since pathways have been hypothesized for diatoms, we extended this hypothesis to brown algae. The figure is based on our results and the following references [,,,,,,,,,].

Text mining of the figure suggests these Homo sapiens genes: SLC26A4, NKX2-1, CYP7A1
